Metabolic profiles of regulatory T cells and their adaptations to the tumor microenvironment: implications for antitumor immunity
Metabolic profiles of regulatory T cells and their adaptations to the tumor microenvironment: implications for antitumor immunity. Yuheng Yan, et al. J Hematol Oncol. 2022;15:104. PMC9364625, F5

A schematic overview of the influence of the TME on TI-Treg proliferation and function through metabolic reprogramming. 1 The “Warburg effect” characterizes the TME as glucose-deficient and lactate-accumulative. The role of glycolysis in TI-Treg function is controversial, but it is clear that MCT1-induced lactate uptake is increased in Tregs. Lactate is not only converted to pyruvate by LDH to enter the TCA cycle, but is also used for the production of PEP, which serves as an intermediate for glycolysis. 2 FAO and FAS are both active in TI-Tregs. Since FFA availability is upregulated in the TME, the uptake of FA and subsequent FAO are increased with the support of FABPs and CD36. CD36-induced FFA uptake also activates PPAR-β signaling, which promotes mitochondrial fitness and increases the NAD-to-NADH ratio. The mevalonate pathway and FAS are supported by SCAP/SREBP signaling. 3 TI-Tregs show high OXPHO and ROS production, which can be scavenged by GSH. IDO is enriched in the TME, and the IDO-catalyzed tryptophan metabolite kynurenine curbs the infiltration of Teffs by binding to AHR, thus promoting the generation of Tregs by inducing tolerogenic dendritic cells. 4 The hypoxic TME activates the HIF-1α pathway, which promotes glycolysis. The activity of mTOR-HIF-1α is inhibited by TLR8. Until now, the correlation between HIF-1α and Foxp3 expression remains controversial. MCT1 monocarboxylate transporter 1, LDH lactate dehydrogenase, PEP phosphoenolpyruvate, FABP fatty acid-binding protein, SREBP sterol regulatory element-binding protein, SCAP SREBP cleavage-activating protein, IDO indoleamine 2,3-dioxygenase, AHR aryl hydrocarbon receptor, MDSC myeloid-derived suppressive cells, TAM tumor-associated fibroblasts

Automatic matches of the figure's words to Homo sapiens gene names (unchecked): AHR, LDHA, TLR8, MTOR, FASN, SCAP, FOXP3, TAM, CD36
